A pathway in Homo sapiens.

Steps of the pathway:
- [Amino Acid metabolism] leads to Lactate (dashed line)
- [Amino Acid metabolism] leads to Creatine-P (dashed line)
- [Amino Acid metabolism] leads to Cysteine (dashed line)
- Cysteine leads to [Glutathione metabolism] (dashed line)
- [Glutathione metabolism] leads to Glutathione (dashed line)
- Creatine is converted to Creatine-P (catalysed by Creatine kinase (CKB); Rhea 17158; PMID 10893433)
- [Pyrimidine metabolism] leads to Dihydroorotate (dashed line)
- Dihydroorotate is converted to Orotate (catalysed by DHODH; Rhea 13514)
- Orotate is converted to OMP (also taking part, side not shown in the drawing: PRPP; catalysed by UMPS; Rhea 10382)
- OMP is converted to UMP (also taking part, side not shown in the drawing: + PRPP; catalysed by UMPS; Rhea 11597)
- OMP is converted to Orotidine
- UMP is converted to UDP (Rhea 24401)
- UMP is converted to dUDP (catalysed by RR; Rhea 28028; PMID 16376858)
- UMP is converted to Uridine (catalysed by (UMPH1 (NT5C3A), UMPH2 (NT5C), UMPH); Rhea 29360)
- UDP is converted to UTP (Rhea 25099)
- UTP is converted to CTP (Rhea 30337)
- CTP is converted to Cytidine (dashed line)
- CTP is converted to CDP (Rhea 25239)
- Cytidine is converted to Cytosine (Rhea 27959)
- CDP is converted to CMP (Rhea 11602)
- CMP is converted to Cytidine (catalysed by (UMPH1 (NT5C3A), UMPH2 (NT5C), UMPH); Rhea 24676)
- Uridine is converted to Pseudouridine (catalysed by PUS1; Rhea 22377)
- Uridine is converted to Uracil (Rhea 24389)
- Uracil is converted to Dihydrouracil (catalysed by DPD (DPYD); Rhea 20191)
- Dihydrouracil is converted to N-Carbamoyl-beta-alanine (catalysed by DHP (DPYS); Rhea 16122)
- N-Carbamoyl-beta-alanine is converted to Beta-alanine (catalysed by UP (UPB1); Rhea 11185)
- PRPP leads to [Purine metabolism] (dashed line)
- [Purine metabolism] leads to Uric acid (dashed line)
- dUMP is converted to dUDP (Rhea 30656)
- dUMP is converted to dTMP (catalysed by TS (TYMS); Rhea 12105)
- dUMP is converted to 2-Deoxyuridine (Rhea 28208)
- dTMP is converted to Thymidine (Rhea 19131)
- Thymidine is converted to dTMP (catalysed by TK2; Rhea 19130)
- Thymidine is converted to Thymine (catalysed by TP (TYMP); Rhea 16038)
- Thymine is converted to 5-OH-Methyluracil (Rhea 10317)
- Thymine is converted to Dihydrothymine (catalysed by DPD (DPYD); Rhea 28793)
- Dihydrothymine is converted to N-Carbamyl-beta-aminoisobutyric acid (catalysed by DHP (DPYS); Rhea 37336)
- N-Carbamyl-beta-aminoisobutyric acid is converted to (S)-Beta-aminoisobutyrate (catalysed by UP (UPB1); Rhea 37340)
- 2-Deoxyuridine is converted to Uracil (catalysed by TP (TYMP); Rhea 22825)

Also drawn, without a connecting line: RRM2B:RRM1 complex; RRM1:RRM2 complex; OPRT:OMPDC complex

Gene products (15): UMPS, CKB, DPYD, PUS1, NT5C3A, TYMP, NT5C, UPB1, DPYS, TK2, TYMS, RRM1, RRM2, RRM2B, DHODH

Small molecules: (S)-Beta-aminoisobutyrate (CHEBI:57731), Orotate (CHEBI:30839), UTP (CHEBI:46398), 5-OH-Methyluracil (CHEBI:16964), Thymidine (CHEBI:17748), OMP (CHEBI:57538), Lactate (CHEBI:42111), CDP (CHEBI:58069), N-Carbamoyl-beta-alanine (CHEBI:11892), Uridine (CHEBI:16704), Creatine-P (CHEBI:58092), Dihydrouracil (CHEBI:15901), Cytidine (CHEBI:17562), Dihydrothymine (Wikidata Q3027885), Cytosine (CHEBI:16040), UMP (CHEBI:57865), Uracil (CHEBI:17568), CMP (CHEBI:60377), Orotidine (CHEBI:25722), N-Carbamyl-beta-aminoisobutyric acid (CHEBI:74414), Cysteine (CHEBI:17561), CTP (CHEBI:37563), Beta-alanine (CHEBI:57966), PRPP (CHEBI:17111), UDP (CHEBI:58223), Thymine (CHEBI:17821), Uric acid (CHEBI:27226), Creatine (CHEBI:57947), 2-Deoxyuridine (CHEBI:16450), Glutathione (CHEBI:16856), Pseudouridine (CHEBI:65314), + PRPP (CHEBI:17111), dUDP (CHEBI:60471), dUMP (CHEBI:246422), dTMP (CHEBI:63528), Dihydroorotate (CHEBI:30864)

Pathway name: Biomarkers for pyrimidine metabolism disorders
Organism: Homo sapiens. WikiPathways WP4584.
Classified as: pyrimidine metabolic disorder; orotic aciduria; dihydropyrimidine dehydrogenase deficiency pathway; inborn error of purine-pyrimidine metabolism pathway; pyrimidine metabolic pathway; orotic aciduria 1 pathway; beta-ureidopropionase deficiency pathway; dihydropyrimidine dehydrogenase deficiency

Pyrimidine metabolism disorders are caused by enzyme defects in the metabolism of pyrimidine (WP4225). The clinical presentation of pyrimidine disorders is very diverse, because of the diversity in biological function. The severity of the disorder is determined by the severity of the defect and the function of the normal enzyme.
The diagnosis of Pyrimidine metabolism disorders is based on altered concentrations of different metabolic biochemical markers. Some of these markers are metabolites in the pyrimidine metabolism, but there are also several other markers, that are either indirectly or not related to pyrimidine metabolism. All metabolic markers used for the diagnosis of at least one Pyrimidine metabolism disorder and their relations are visualized in this pathway.

Biochemical markers derived from IEMbase, for all diseases pictured in WP4225.

Linked pathways: Purine metabolism; Amino Acid metabolism; Glutathione metabolism; Pyrimidine metabolism
Diagram labels: UMPS-complex; RR-complex The two possible compositions
Notes on components:
- (S)-Beta-aminoisobutyrate: aka (R)-3-amino-2-methylpropanoate
- (S)-Beta-aminoisobutyrate: Zwitterion needed for conversion to take place
- UTP: (4-) charge needed for conversion to take place
- OMP: Orotidylic acid
- OMP: (3-) charge needed for conversion to take place
- CDP: (3-) charge needed for conversion to take place
- UMPH1 (NT5C3A): Enzymes and reactions added with info from https://www.omim.org/entry/606224
- N-Carbamoyl-beta-alanine: aka 3-(carbamoylamino)propanoate
- Creatine-P: (2-) charge needed for conversion to take place
- UMP: (2-) charge needed for conversion to take place
- CMP: (2-) charge needed for conversion to take place
- N-Carbamyl-beta-aminoisobutyric acid: aka 3-(carbamoylamino)-2-methylpropanoate
- N-Carbamyl-beta-aminoisobutyric acid: (1-) charge needed for conversion to take place
- CTP: (4-) charge needed for conversion to take place
- Beta-alanine: Zwitterion needed for conversion to take place
- UDP: (3-) charge needed for conversion to take place
- Creatine: Zwitterion needed for conversion to take place
- UMPH2 (NT5C): Enzymes and reactions added with info from https://www.omim.org/entry/606224
- UMPH: Enzymes and reactions added with info from https://www.omim.org/entry/606224
- dUDP: (3-) charge needed for conversion to take place
- dUMP: (2-) charge needed for conversion to take place
- dTMP: (2-) charge needed for conversion to take place
References:
- Qiu W et al. (2006) Characterization of enzymatic properties of human ribonucleotide reductase holoenzyme reconstituted in vitro from hRRM1, hRRM2, and p53R2 subunits. Biochem Biophys Res Commun. PMID 16376858
- Blau, N. et al. (2014) Physician's Guide to the Diagnosis, Treatment, and Follow-Up of Inherited Metabolic Diseases Chapter 41 ISBN:978-3-642-40337-8. ISBN 9783642403361
- Wyss M et al. (2000) Creatine and creatinine metabolism. Physiol Rev. PMID 10893433